The Integral Membrane CAAX Protease-2 (CAAX Protease2) Family (TC 9.B.2)

Transporter Classification Database family. Class 9: Incompletely Characterized Transport Systems; subclass 9.B: Putative transport proteins. Superfamily: Protease2 CAAX Superfamily. 64 transport systems.

9.B.2.1.1  CAAX protease2 of 302aas and 8 TMSs
  Example: CAAX protease2 of Parachlamydia acanthamoebae (F8KZQ2) [Chlamydiae]
  Proteins: F8KZQ2 - Putative uncharacterized protein - Parachlamydia acanthamoebae (strain UV7) - 2 TMS; D1R570 - Putative uncharacterized protein - Parachlamydia acanthamoebae str. Hall's coccus - 7 TMS

9.B.2.1.2  CAAX protease2 of 258aas and 7 or 8 TMSs.
  Example: CAAX protease2 of Chlamydophila pecorum (F4DIL5) [Chlamydiae]
  Protein: F4DIL5 - CAAX amino terminal protease family - Chlamydophila pecorum (strain ATCC VR-628 / E58) - 8 TMS

9.B.2.1.3  CAAX protease2 of 256aas and 7 or 8 TMSs
  Example: CAAX protease of Chlamydia trachomatis (Q3KMA8) [Chlamydiae]
  Protein: Q3KMA8 - CaaX amino terminal protease family - Chlamydia trachomatis serovar A (strain HAR-13 / ATCC VR-571B) - 7 TMS

9.B.2.1.4  Uncharacterized protein of 420 aas
  Example: UP of Methanothermobacter thermautotrophicus [Euryarchaea]
  Protein: O26730 - Conserved protein - Methanothermobacter thermautotrophicus (strain ATCC 29096 / DSM 1053 / JCM 10044 / NBRC 100330 / Delta H) - 9 TMS

9.B.2.1.5  CAAX protease2 of 239aas and 5 or 6 TMSs
  Example: CAAX protease2 of Porphyromonas catoniae (L1NER1) [Bacteroidetes]
  Protein: L1NER1 - CAAX amino terminal protease family protein - Porphyromonas catoniae F0037 - 5 TMS

9.B.2.1.6  Me2+-dependent protease of 303aas and 8 TMSs
  Example: Protease of Acaryochloris marina (B0C1B4) [Cyanobacteria]
  Protein: B0C1B4 - Metal-dependent membrane protease - Acaryochloris marina (strain MBIC 11017) - 8 TMS

9.B.2.1.7  CAAX protease2 of 373aas and 11 TMSs
  Example: CAAX protease2 of Natronolimnobius innermongolicus (L9XEM0) [Archaea]
  Protein: L9XEM0 - Uncharacterized protein - Natronolimnobius innermongolicus JCM 12255 - 11 TMS

9.B.2.1.8  CAAX protease2 of 230aas and 6 TMSs
  Example: CAAX protease2 of Sporosarcina newyorkensis (F9DWD5) [Firmicutes]
  Protein: F9DWD5 - CAAX amino protease - Sporosarcina newyorkensis 2681 - 6 TMS

9.B.2.1.9  MceF CAAX Protease
  Example: MceF of Klebsiella pneumoniae [Bacteria]
  Protein: Q93GK6 - MceF - Klebsiella pneumoniae - 7 TMS - Cell inner membrane / Multi-pass membrane protein
  PMIDs: 9864332, 11679081
  Pfam: PF02517

9.B.2.1.10  CAAX protease involved in immunity against bacteriocins (Pei and Grishin 2001).
  Example: CAAX protease of Streptococcus pyogenes [Firmicutes]
  Protein: Q99Z60 - Putative uncharacterized protein - Streptococcus pyogenes serotype M1 - 6 TMS

9.B.2.1.11  CAAX protease of 233 aas.
  Example: CAAX protease of Guillardia theta [Algae (Cryptophyta)]
  Protein: GUITHDRAFT_155285 (L1IJB1) - Uncharacterized protein - Guillardia theta CCMP2712

9.B.2.1.12  Abortive infection domain protein, Abi of 193 aas. The C-terminal region has the Abi domain.
  Example: Putative CAAX protease of Marinobacter aquaeolei (Marinobacter hydrocarbonoclasticus) [Proteobacteria]
  Protein: A1U2M7 - Abortive infection protein - Marinobacter aquaeolei (strain ATCC 700491 / DSM 11845 / VT8) - 5 TMS

9.B.2.1.13  Abortive infection-like protein of 323 aas with a C-terminal Abi domain.
  Example: Abi protein of Galdieria sulphuraria [Algae (Rhodophyta)]
  Protein: Gasu_07550 (M2Y846) - Abortive infection protein-like protein - Galdieria sulphuraria (Red alga) - 5 TMS

9.B.2.1.14  Abi domain-containing protein of 305 aas and 10 TMSs.
  Example: Abi protein of Koribacter versatilis [Proteobacteria]
  Protein: Q1IPL5 - Abortive infection protein - Koribacter versatilis (strain Ellin345) - 10 TMS

9.B.2.1.15  Abi domain-containing protein of 400 aas and 10 TMSs.
  Example: Abi protein of Galdieria sufphuraria [Red algae (Rhodophyta)]
  Protein: Gasu_08100 (M2X6B9) - Abortive infection protein - Galdieria sulphuraria (Red alga) - 10 TMS

9.B.2.1.16  LsrS, a 229 aas CAAX peptidase that is required for receptor function for the killing activity of the lantibiiotics Smb and nisin (Biswas and Biswas 2014). The peptidase activity is not required for receptor function.
  Example: LsrS of Streptococcus mutans [Firmicutes]
  Protein: Q8DV46 - Uncharacterized protein - Streptococcus mutans serotype c (strain ATCC 700610 / UA159) - 6 TMS

9.B.2.1.17  CAAX protease of 223 aas and 7 TMSs
  Example: CAAX protease of Chlamydomonas reinhardtii
  Protein: CHLRE_17g712350v5 (A8JDF8) - Metal-dependent CAAX amino terminal protease-like protein - Chlamydomonas reinhardtii - 7 TMS

9.B.2.1.18  Putative CAAX protease of 215 aas and 6 TMSs
  Example: CAAX protease of Lactobacillus rhamnosus
  Protein: C7T7I3 - Putative protease - Lactobacillus rhamnosus (strain ATCC 53103 / GG) - 6 TMS

9.B.2.1.19  Membrane peptidase, YdiL, of 293 aas.
  Example: YdiL of Capsicum annuum
  Protein: XP_016555472.1 - PREDICTED: putative membrane peptidase YdiL - Capsicum annuum - 5 TMS

9.B.2.1.20  Intramembrane metaloprotease of 195 aas and 7 TMSs.
  Example: Protease of Lactobacillus xiangfangensis
  Protein: WP_057706366 - WP_057706366.1 CPBP family intramembrane metalloprotease - Lactobacillus xiangfangensis - 8 TMS

9.B.2.1.21  CPBP protease family member of 225 aas and 6 TMSs.
  Example: Protease of Bacillus cereus
  Protein: WP_001091018.1 - CPBP family intramembrane metalloprotease - Bacillus cereus - 6 TMS

9.B.2.1.22  CPBP integral membrane metaloprotease (sortase?) family member of 242 aas and 6 or 7 TMSs.
  Example: Protease of Dokdonella koreensis
  Protein: WP_067643222.1 - CPBP family intramembrane metalloprotease - Dokdonella koreensis - 6 TMS

9.B.2.1.23  CAAX amino terminal protease family protein of 351 aas and 8 TMSs.
  Example: CAAX protease of Clostridium methylpentosum
  Protein: EEG30438 - EEG30438.1 CAAX amino terminal protease family protein [[Clostridium] methylpentosum DSM 5476] - [Clostridium] methylpentosum DSM 5476 - 8 TMS

9.B.2.1.24  Uncharacterized putative integral membrane proteinof 240 aas and 6 TMSs.
  Example: UP of Mycobacterium tuberculosis
  Protein: CLS68511.1 - putative integral membrane protein - Mycobacterium tuberculosis - 6 TMS

9.B.2.1.25  CAAX protease of 357 aas and 7 TMSs.
  Example: CAAX protease of Lokiarchaeum sp.
  Protein: KKK44610 - KKK44610.1 CAAX amino terminal protease self- immunity - Lokiarchaeum sp. GC14_75 - 7 TMS

9.B.2.1.26  Uncharacterized putative peptidase of 163 aas and 5 putative TMSs.
  Example: UP of Candidatus Thorarchaeota archaeon AB_25 (marine sediment metagenome)
  Protein: OLS28501 - OLS28501.1 hypothetical protein ThorAB25_18400 - Candidatus Thorarchaeota archaeon AB_25 - 5 TMS

9.B.2.1.27  Uncharacterized protein of 325 aas and 8 TMSs
  Example: UP of Candidatus Thorarchaeota archaeon AB_25 (marine sedimet metagenome)
  Protein: OLS23166 - OLS23166.1 hypothetical protein ThorAB25_24810 - Candidatus Thorarchaeota archaeon AB_25 - 8 TMS

9.B.2.1.28  CPBP family intramembrane metalloprotease of 1141 aas and 7 TMSs, all at the C-terminus of the protein.
  Example: Protease of Bifidobacterium indicum
  Protein: WP_052109046.1 - Bifidobacterium indicum

9.B.2.1.29  JDVT-CTERM system glutamic-type intramembrane protease of 163 aas and 5 TMSs. It may not be full length.
  Example: Protease of Noviherbaspirillum sp.
  Substrates: protein
  Protein: WP_331939664.1 - JDVT-CTERM system glutamic-type intramembrane protease - Noviherbaspirillum sp. - 5 TMS

9.B.2.2.1  CAAX protease of 274 aas
  Example: CAAX protease of Galdieria sulphuraria [Red algae (Rhodophyta)]
  Protein: Gasu_49620 (M2XV39) - CAAX prenyl protease-related protein isoform 2 - Galdieria sulphuraria (Red alga) - 7 TMS

9.B.2.3.1  CAAX amino terminal protease of 306 aas and 8 TMSs.
  Example: CAAX protease of Desulfitobacterium metallireducens [Firmicutes]
  Protein: W0EAY6 - CAAX amino terminal protease - Desulfitobacterium metallireducens DSM 15288 - 8 TMS

9.B.2.3.2  CAAX protease of 274 aas and 8 TMSs.
  Example: CAAX protease of Anaerolnea thermopila [Chloroflexi]
  Protein: E8N2T6 - Hypothetical membrane protein - Anaerolinea thermophila (strain DSM 14523 / JCM 11388 / NBRC 100420 / UNI-1) - 8 TMS

9.B.2.4.1  Putative transporter of 206 aas and 6 TMSs.
  Example: Putative transporter of Klebsiella pneumoniae [Proteobacteeria]
  Protein: G0GRM4 - Klebsiella pneumoniae

9.B.2.4.2  Uncharacterized protein of 217 aas and 6 TMSs.
  Example: UP of Vibrio fischeri [Proteobacteria]
  Protein: B5FEK7 - Membrane protein, putative - Vibrio fischeri (strain MJ11) - 6 TMS

9.B.2.4.3  Putative Brp/Blh family of β-carotene monooxygenases of 221 aas and 6 TMSs
  Example: UP of Psychroflexus torquis [Bacteroidetes]
  Protein: K4IJR8 - Uncharacterized protein - Psychroflexus torquis (strain ATCC 700755 / ACAM 623) - 5 TMS

9.B.2.5.1  Uncharacterized protein of 230 aas and 6 TMSs
  Example: UP of Deftia acidovorans [Proteobacteria]
  Protein: S2WD99 - Uncharacterized protein - Delftia acidovorans CCUG 15835 - 6 TMS

9.B.2.5.2  Uncharacterized protein of 206 aas and 6 TMSs
  Example: UP of Acidaminococcus intestini [Firmicutes]
  Protein: G4Q628 - Uncharacterized protein - Acidaminococcus intestini (strain RyC-MR95) - 6 TMS

9.B.2.5.3  Uncharacterized protein of 215 aas and 6 TMSs
  Example: UP of Salmonella schwarzengrund [Proteobacteria]
  Protein: B4TU87 - Uncharacterized protein - Salmonella schwarzengrund (strain CVM19633) - 5 TMS

9.B.2.5.4  Uncharacterized protein of 215 aas and 6 TMSs
  Example: UP of Megamonas hypermegale [Firmicutes]
  Protein: D4KGM0 - Putative uncharacterized protein - Megamonas hypermegale ART12/1 - 6 TMS

9.B.2.6.1  Uncharacterized protein of 209 aas and 5 or 6 TMSs
  Example: UP of Geobacter sp. [Proteobacteria]
  Protein: E8WPU1 - Uncharacterized protein - Geobacter sp. (strain M18) - 5 TMS

9.B.2.6.2  Uncharacterized protein of 181 aas and 5 putative TMSs.
  Example: UP of an uncultured Desulfobacterium [Proteobacteria]
  Protein: E1YEB6 - Putative uncharacterized protein - uncultured Desulfobacterium sp. - 5 TMS

9.B.2.6.3  Uncharacterized protein of 228 aas and 6 TMSs
  Example: UP of Parvibaculum lavamentivorans [Proteobacteria]
  Protein: A7HPP3 - Uncharacterized protein - Parvibaculum lavamentivorans (strain DS-1 / DSM 13023 / NCIMB 13966) - 6 TMS

9.B.2.6.4  Uncharacterized protein of 181 aas and 5 TMSs.
  Example: UP of Thioalkalimicrobium cyclicum [Proteobacteria]
  Protein: F6DCL6 - Uncharacterized protein - Thioalkalimicrobium cyclicum (strain DSM 14477 / JCM 11371 / ALM1) - 5 TMS

9.B.2.6.5  Uncharacterized protein of 228 aas and 7 TMSs
  Example: UP of Phyllobacterium sp. YR531 [Proteobacteria]
  Protein: J3HNC8 - Uncharacterized protein - Phyllobacterium sp. YR531 - 7 TMS

9.B.2.6.6  Uncharacterized protein of 172 aas and 5 TMSs.
  Example: UP of Methanococcus maripaludis [Euryarchaea]
  Protein: G0H4U3 - Uncharacterized protein - Methanococcus maripaludis X1 - 5 TMS

9.B.2.6.7  Uncharacterized protein of 227 aas and 6 TMSs
  Example: UP of Rhizobium sp. [Proteobacteria]
  Protein: W6VVQ0 - Uncharacterized protein - Rhizobium sp. CF080 - 6 TMS

9.B.2.7.1  Uncharacterized protein of 213 aas and 6 TMSs. This protein is the only member of its subfamily, but a protein from Zymophilus raffinosivorans (gi# 518382944), not in UniProt as of 5/5/14, shows similarity to it as well as members of subfamily 9.B.2.5.
  Example: UP of Octadecabacter antarcticus [Proteobacteria]
  Protein: M9R7D9 - Uncharacterized protein - Octadecabacter antarcticus 307 - 6 TMS

9.B.2.8.1  Putative CPBP family membrane metaloprotease of 195 aas and 7 TMSs.
  Example: Protease of Streptococcus ferus
  Protein: WP_018030027 - WP_018030027.1 CPBP family intramembrane metalloprotease - Streptococcus ferus - 7 TMS

9.B.2.8.2  Putative membrane metaloprotease of 193 aas and 6 TMSs.
  Example: Protease of Candidatus Saccharibacteria bacterium
  Protein: AKM80018 - AKM80018.1 Uncharacterized protein UW38_C0001G0149 - Candidatus Saccharibacteria bacterium GW2011_GWC2_44_17 - 6 TMS

9.B.2.9.1  Uncharacterized protein of 329 aas and 6 TMSs in a 1 + 2 + 3 TMS arrangement
  Example: UP of Natronorubrum tibetense
  Protein: L9W103 - Uncharacterized protein - Natronorubrum tibetense GA33 - 5 TMS

9.B.2.10.1  The CPBP family intramembrane metalloprotease domain-containing protein of 468 aas and 7 TMSs.
  Example: CPBP protease of Methanomassiliicoccus luminyensis
  Protein: WP_026069072.1 - CPBP family intramembrane metalloprotease domain-containing protein - Methanomassiliicoccus luminyensis - 7 TMS

9.B.2.10.2  Uncharacterized CPBP family intramembrane metalloprotease domain-containing protein of 366 aas and 8 TMSs.
  Example: UP of Aciduliprofundum boonei
  Protein: WP_008082281.1 - CPBP family intramembrane metalloprotease domain-containing protein - Aciduliprofundum boonei - 8 TMS

9.B.2.10.3  Uncharacterized CPBP family intramembrane metalloprotease domain-containing protein of 369 aas and 7 TMSs.
  Example: UP of Candidatus Methanomethylophilus alvus
  Protein: WP_048097666.1 - CPBP family intramembrane metalloprotease domain-containing protein - Candidatus Methanomethylophilus alvus - 6 TMS

9.B.2.10.4  Uncharacterized CPBP family intramembrane metalloprotease domain-containing protein of 301 aas and 7 TMSs.
  Example: UP of methanogenic archaeon ISO4-H5
  Protein: WP_066074863.1 - CPBP family intramembrane metalloprotease domain-containing protein - methanogenic archaeon ISO4-H5 - 7 TMS

9.B.2.10.5  Uncharacterized CPBP family intramembrane metalloprotease domain-containing protein of 312 aas and 7 TMSs.
  Example: UP of Candidatus Nitrosopelagicus brevis
  Protein: WP_048105552.1 - CPBP family intramembrane metalloprotease domain-containing protein - Candidatus Nitrosopelagicus brevis - 7 TMS

9.B.2.11.1  CPBP family intramembrane metalloprotease of 213 aas
  Example: Protease of Pseudoalteromonas
  Protein: WP_054206254.1 - MULTISPECIES: CPBP family intramembrane metalloprotease - Pseudoalteromonas - 6 TMS

9.B.2.11.2  CPBP/CAAX family intramembrane metaloprotease of 221 aas and 6 TMSs.
  Example: Metaloprotease of Microbulbifer aggregans
  Protein: WP_083260725.1 - CPBP family intramembrane metalloprotease - Microbulbifer aggregans - 6 TMS

9.B.2.11.3  CAAX amino terminal protease self-immunity of 194 aas and 6 TMSs in a 2 + 2 + 2 arrangement.
  Example: CAAX protease of Lokiarchaeum sp. GC14_75 (marine sediment metagenome)
  Protein: KKK41311 - KKK41311.1 CAAX amino terminal protease self- immunity - Lokiarchaeum sp. GC14_75 - 6 TMS

9.B.2.12.1  Uncharacterized protein of 207 aas and 6 TMSs
  Example: UP of Candidatus Peribacter riflensis
  Protein: ALM09696.1 - hypothetical protein PeribacterA2_0304 - Candidatus Peribacter riflensis - 5 TMS

9.B.2.12.2  Metaloprotease of 213 aas and 6 TMSs
  Example: Metaloprotease of Lewinella cohaerens
  Protein: WP_020534509.1 - hypothetical protein - Lewinella cohaerens - 5 TMS

9.B.2.13.1  Putative CAAX protease of 496 aas and 7 TMSs in a 1 (N-terminal) + 6 (C-terminal) TMS arrangement. The gene for this protein is adjacent to an ABC transporter (TC# 3.A.1.128.10), probably specific for a sporulation killing factor, SkfB (Grell et al. 2018). This protease may therefore function to process SkfB.
  Example: Protease of Bacillus stratosphericus
  Substrates: protein
  Protein: EMI14127 - EMI14127.1 sporulation killing factor biosynthesis and export - Bacillus stratosphericus LAMA 585 - 5 TMS

9.B.2.14.1  Myxosortase X, MXAN-2755 or MrtX of 239 aas with 4 to 6 TMSs in a possibly 2 + 1 + 2 + 1 arrangement. It is a CPBP family intramembrane metalloprotease. Other myxosortases include: MrtC (TC# 9.B.2.14.2), MrtP (TC# 9.B.2.14.3), MrtJ, MrtS and MrtA. All of these systems are present in Myxococcus xanthus (Haft 2024). Myxosortases are intramembrane proteases that sort MYXO-CTERM proteins to the cell surface (Guo et al. 2025).
  Example: MrtX of Myxococcus xanthus
  Substrates: protein
  Protein: WP_140874466.1 - myxosortase MrtX - Myxococcus xanthus - 4 TMS

9.B.2.14.2  MrtC sortase; glutamic-type intramembrane protease of 247 aas and 6 TMSs.
  Example: MrtC of Polyangiaceae bacterium
  Substrates: protein
  Protein: HMR04171.1 - MAG TPA: MrtC family glutamic-type intramembrane protease - Polyangiaceae bacterium - 6 TMS

9.B.2.14.3  Myxosortase MrtP OF 361 aas and 7 putative TMSs in a 3 (N-terminal) + 4 (C-terminal) TMS arrangement.
  Example: MrtP of Lujinxingia vulgaris
  Substrates: protein
  Protein: WP_146979376.1 - myxosortase MrtP - Lujinxingia vulgaris - 7 TMS